Kinetic measurements of one enzymatic reaction
Streptococcus mutans: glucan 1,6-alpha-glucosidase (EC 3.2.1.70), dexB (Q99040). Source: Structural elements in dextran glucosidase responsible for high specificity to long chain substrate (PMID 16503208).
  - forward direction
  - forward direction; rate law Michaelis-Menten; recombinant; pH 6, 37 °C; kcat/Km(Isomaltopentaose) 8.22e+04 M^-1 s^-1, kcat 419 s^-1, concentration(unknown compound) 5.48e-10 to 6.8e-06 M, concentration(Isomaltopentaose) 0.0002 to 0.064 M, Km(Isomaltopentaose) 0.0051 M

Reaction: H2O + Isomaltopentaose <-> alpha-D-Glucose + Isomaltotetraose (SABIO-RK)
MetaNetX Reaction: MNXR129865